Pathway figure: Simplified scheme of the EP4 signaling in PGE2-mediated hypertrophic actions
Paper: Prostaglandin E Receptor Subtype 4 Signaling in the Heart: Role in Ischemia/Reperfusion Injury and Cardiac Hypertrophy. Lei Pang, et al. J Diabetes Res. 2016;2016:1324347. PMC4846751, Figure 3

Caption: Simplified scheme of the EP4 signaling in PGE2-mediated hypertrophic actions. In response to PGE2, activation of EP4 transactivates epidermal growth factor receptors (EGFR), which can result in the activation of extracellular signal-regulated kinases (ERK1/2). ERK1/2 in turn activated signal transducer and activator of transcription 3 (Stat3) pathway. Once Stat3 signaling is activated in the nucleus, the hypertrophic genes will be expressed to mediate the protein synthesis. In addition, cyclooxygenase-2 (COX-2) expression is also stimulated by Stat3 signaling, which will further metabolize the formation of PGE2 from arachidonic acid (AA) and trigger the greater activation of Stat3 signaling in a positive feedback loop. Cyclic adenosine monophosphate (cAMP)/protein kinase A (PKA) or cAMP/exchange protein directly activated by cAMP (Epac) pathways are not involved in the PGE2-EP4-mediated hypertrophic actions in ventricular myocytes.
